Pathway: dimethylallyl diphosphate biosynthesis
Organism: Aliivibrio salmonicida (strain LFI1238) (Vibrio salmonicida (strain LFI1238))

Class: Isoprenoid biosynthesis

Sub-pathway: dimethylallyl diphosphate from (2E)-4-hydroxy-3-methylbutenyl diphosphate
Step 1 of 1: 4-hydroxy-3-methylbut-2-enyl diphosphate reductase, gene ispH (VSAL_I0583), UniProt B6ENC7, EC 1.17.7.4
  isopentenyl diphosphate + 2 oxidized [2Fe-2S]-[ferredoxin] + H2O = (2E)-4-hydroxy-3-methylbut-2-enyl diphosphate + 2 reduced [2Fe-2S]-[ferredoxin] + 2 H(+) [RHEA:24488]
  dimethylallyl diphosphate + 2 oxidized [2Fe-2S]-[ferredoxin] + H2O = (2E)-4-hydroxy-3-methylbut-2-enyl diphosphate + 2 reduced [2Fe-2S]-[ferredoxin] + 2 H(+) [RHEA:24825]
  Cofactors: [4Fe-4S] cluster
  Function: Catalyzes the conversion of 1-hydroxy-2-methyl-2-(E)-butenyl 4-diphosphate (HMBPP) into a mixture of isopentenyl diphosphate (IPP) and dimethylallyl diphosphate (DMAPP). Acts in the terminal step of the DOXP/MEP pathway for isoprenoid precursor biosynthesis.
  Evidence for the pathway: by sequence model
